Reaction: 1-(9Z,12Z-octadecadienoyl)-2-(9Z-octadecenoyl)-sn-glycero-3-phosphocholine (MNXM7977) = 1-[(9Z,12Z,15Z)-octadecatrienoyl]-2-[(9Z)-octadecenoyl]-sn-glycero-3-phosphocholine (MNXM9570)
Not balanced or not checked.

The same reaction in each source database:
- ModelSEED: 1-18:2-2-18:1-phosphatidylcholine = 2 H+ + 1-18:3-2-18:1-phosphatidylcholine

Names: RXN-8321.c; RXN-8321.r
EC numbers: 1.14.99.-
Source identifiers: ModelSEED rxn22852, ModelSEED rxn24810
MetaNetX MNXR176395
